The Pigment in Alkaptonuria Relationship to Melanin and Other Coloured Substances: A Review of Metabolism, Composition and Chemical Analysis.
The Pigment in Alkaptonuria Relationship to Melanin and Other Coloured Substances: A Review of Metabolism, Composition and Chemical Analysis. N. B. Roberts, et al. JIMD Rep. 2015;24:51-66. PMC4582024, Fig. 3

Proposed pathway of the pyomelaninlike AKU pigment based on the formation of benzoquinone enzymatically or by auto-oxidation and then subsequent dimerisation as well as alternative metabolic routes to, HGA mercaptouric acid and HGA glucuronide and subsequent protein binding. NB the relative proportions of these processes are not known (Williams et al. ; Zannoni et al. ). NB the enzyme “polyphenol oxidase” cited in the figure is reported in protein database as the enzyme EC:1.10.3.1, catalysing the oxidation of ortho- but NOT para-diphenols. Polyphenol oxidases are enzymes generally found in plants but not in humans, as this enzyme does not exist in the sequenced human genome. An enzyme able to oxidise p-diphenols is the “laccase” (EC:1.10.3.2), acting both on o-quinols and p-quinols and often acting also on aminophenols and phenylenediamine
